EC 1.14.13.236: toluene 4-monooxygenase

Other names: TMO
Class: Oxidoreductases (EC 1.-.-.-) > Acting on paired donors, with incorporation or reduction of molecular oxygen. The oxygen incorporated need not be derived from O2 (EC 1.14.-.-) > With NADH or NADPH as one donor, and incorporation of one atom of oxygen (EC 1.14.13.-)
Reaction catalysed:
- toluene + NADH + O2 + H(+) = 4-methylphenol + NAD(+) + H2O
Rhea reactions: toluene + NADH + O2 + H(+) = 4-methylphenol + NAD(+) + H2O (RHEA:41380)
Comments:
- This bacterial enzyme belongs to a family of soluble diiron hydroxylases that includes toluene-, benzene-, xylene- and methane monooxygenases, phenol hydroxylases, and alkene epoxidases.
- The enzyme comprises a four-component complex that includes a hydroxylase, NADH-ferredoxin oxidoreductase, a Rieske-type [2Fe-2S] ferredoxin, and an effector protein.
Cofactors recorded on its proteins: Fe(2+) (1)
Pathways recorded on its proteins:
- Xenobiotic degradation; toluene degradation (3)

Swiss-Prot proteins (3 in 1 organisms):
- Ectopseudomonas mendocina (Pseudomonas mendocina): tmoA (Q00456), tmoB (Q00457), tmoE (Q00460)
